Reaction: versiconal-hemiacetal-acetate O-acetylhydrolase
KEGG reaction R10401

Equation:
Versiconal hemiacetal acetate + H2O <=> Versiconal + Acetate

Compounds:
  H2O (C00001, H2O)
  Acetate (C00033, C2H4O2)
  Versiconal hemiacetal acetate (C20505, C20H16O9)
  Versiconal (C20507, C18H14O8)

Substrate-product pairs:
  Acetate / Versiconal hemiacetal acetate (RC00020)
  Versiconal hemiacetal acetate / Versiconal (RC00041)

Pathways:
  Aflatoxin biosynthesis (map00254)
  Metabolic pathways (map01100)
  Biosynthesis of secondary metabolites (map01110)

Modules:
  Aflatoxin biosynthesis, malonyl-CoA => aflatoxin B1 (M00937)

Enzymes:
  versiconal hemiacetal acetate esterase (EC 3.1.1.94)

Orthologs:
  versiconal hemiacetal acetate esterase (ESTA, K17648)

Cross-references:
  RHEA: 35718
